Automatic matches of the figure's words to Homo sapiens gene names (unchecked): MMP2, TGFBI, MMP3, CCL2, VEGFC, HGF, NOS3, TNF, CNR2, ERBB2, SHE, POR, FLT1, REN, AGT, ACE, CRP, ANGPT2, GAN
Automatic matches of the figure's words to Mus musculus gene names (unchecked): Mmp2, Tgfbi, Mmp3, Ccl2, Vegfc, Hgf, Nos3, Il6, Tnf, Cnr2, Erbb2, War, Aap, She, st, Por, Flt1, Agt, Pgf, Ace, Crp, Angpt2, Gan

Caption: Literature verification and structural variations of overlapping genes in PDPMs. a Literature validation of overlapping genes in PDPMs. b Literature validation of overlapping genes of SAP–ICM and ICM–CHF in PDPMs. c HIF-1 signaling pathway and targets involved. d PI3K–AKT signaling pathway and targets involved. e Number of structural variations of verified overlapping genes in PDPMs
Paper: Modular networks and genomic variation during progression from stable angina pectoris through ischemic cardiomyopathy to chronic heart failure. Lin Chen, et al. Mol Med. 2022;28:140. PMC9701405, F6
Pathway figure: Modular networks and genomic variation during progression from stable angina pectoris through ischemic cardiomyopathy to chronic heart failure
